POTEE (Homo sapiens): relations recorded in Comparative Toxicogenomics Database
Pathway Commons computed the links between genes from records about chemicals. Many just mean that two genes share a chemical or a treatment in the cited papers.

POTEE has its state changed by ABCB1 [PMID 15112361, 33765217]; CYP17A1 [PMID 16702327, 33765217]; SLC22A1 [PMID 24947867, 33765217]; SLCO1A2 [PMID 24947867, 33765217]; SLCO1B1 [PMID 24947867, 33765217]; SLCO1B3 [PMID 24947867, 33765217]; SLCO2A1 [PMID 24947867, 33765217]; SLCO2B1 [PMID 24947867, 33765217]; SLCO5A1 [PMID 24947867, 33765217].
POTEE is affected by (+)-haematoxylin; (+)-taxifolin; (-)-epigallocatechin 3-gallate [PMID 31195006]; (-)-matairesinol; 17beta-estradiol [PMID 31614463]; Bisphenol B [PMID 34186270]; N-methyl-4-phenylpyridinium [PMID 24675778]; acrylamide [PMID 32763439]; all-trans-retinoic acid [PMID 23724009]; bis(2-ethylhexyl) phthalate [PMID 31163220]; bisphenol A [PMID 31715268]; bisphenol F [PMID 34186270]; butanal [PMID 26079696]; caffeine [PMID 31195006]; calcitriol [PMID 21592394]; crocidolite asbestos [PMID 29523930]; doxorubicin [PMID 29803840]; paracetamol [PMID 22230336]; propanal [PMID 26079696]; quercetin; retinoid [PMID 28886987]; testosterone [PMID 21592394]; valproic acid [PMID 29154799].